Organism: Homo sapiens

Steps:

Step 1. Defective SLC7A9 (in SLC7A9:SLC3A1) does not exchange L-Arg, CySS-, L-Lys for L-Leu
SLC7A9 encodes the b(0,+)-type amino acid transporter 1 BAT1. As a heterodimer with SLC3A1 in the plasma membrane, SLC7A9 mediates the high affinity, sodium independent transport of cystine (CySS-, the oxidised form of L cysteine) and of dibasic amino acids in exchange for neutral amino acids and is thought to be responsible for the reabsorption of CySS- and dibasic amino acids in the kidney tubule (Schweikhard & Ziegler 2012). Defects in SLC7A9 (or SLC3A1) can cause cystinuria (CSNU; MIM:220100), an autosomal disorder characterised by impaired renal reabsorption of cystine and dibasic amino acids. The low solubility of cystine causes the formation of calculi in the urinary tract resulting in obstructive uropathy, pyelonephritis, and, rarely, renal failure. Cystinuria is subcategorised as type A (mutations on SLC3A1) and type B (mutations on SLC7A9). Mutations causing CSNU type B include V170M, G105R, R333W and Y232C (International Cystinuria Consortium 2001, Font-Llitjos et al. 2005).
Failed reaction: it does not take place, and no products form. Normal inputs: L-Leu [cytosol] + L-Arg, CySS-, L-Lys [extracellular region]
Defective catalyst: SLC3A1:SLC7A9 mutants [plasma membrane], lacking its normal amino acid transmembrane transporter activity
Where:
  L-Leu = L-leucine zwitterion
  L-Arg, CySS-, L-Lys = any of L-Arg, CySS-, L-Lys
  L-Arg = L-argininium(1+)
  CySS- = L-cystine zwitterion
  L-Lys = L-lysinium(1+)
  SLC3A1:SLC7A9 mutants = complex of SLC7A9 mutants, SLC3A1
  SLC7A9 mutants = any of SLC7A9 G105R, SLC7A9 R333W, SLC7A9 V170M, SLC7A9 Y232C
PMID: 11157794, 15635077

Participating genes (2): SLC3A1, SLC7A9

Name of the pathway: Defective amino acid transport by SLC7A9 causes cystinuria (CSNU)
Reactome R-HSA-5660883

Parent pathway: SLC transporter disorders

SLC7A9 encodes the b(0,+)-type amino acid transporter 1 BAT1. As a heterodimer with SLC3A1 in the plasma membrane, SLC7A9 mediates the high-affinity, sodium-independent transport of cystine (CySS-, the oxidised form of L-cysteine) and dibasic amino acids in exchange for neutral amino acids and is thought to be responsible for the reabsorption of CySS- and dibasic amino acids in the kidney tubule (Schweikhard & Ziegler 2012). Defects in SLC7A9 (or SLC3A1) can cause cystinuria (CSNU; MIM:220100), an autosomal disorder characterised by impaired renal reabsorption of cystine and dibasic amino acids. The low solubility of cystine causes the formation of calculi in the urinary tract resulting in obstructive uropathy, pyelonephritis, and, rarely, renal failure (Palacin et al. 2001, Mattoo & Goldfarb 2008, Fotiadis et al. 2013, Saravakos et al. 2014, Barbosa et al. 2012). Cystinuria is subcategorised as type A (mutations on SLC3A1) and type B (mutations on SLC7A9).
PMID: 21255007, 23506863, 23177982, 18359399, 11396607, 24246330